Pathway figure: SERK-associated receptor complexes in plant growth and development
Paper: Plant cell surface receptor-mediated signaling – a common theme amid diversity. Yunxia He, et al. J Cell Sci. 2018 Jan 15;131(2):jcs209353. PMC6518216, F2
Possible Homo sapiens genes, matched automatically to the figure's text: BAK1

Caption: SERK-associated receptor complexes in plant growth and development. Plant hormones (green) or endogenous signaling peptides (blue) are perceived by plasma membrane-localized receptors. In Arabidopsis, the SERK-family RLKs form ligand-induced complexes with the LRR-RLK-type receptors BRI1, PSKR1, ERECTA and ERL1, HAE and HSL2, RGFR-family RLKs, EMS1, and PXY to regulate a variety of plant growth and developmental processes. Individual SERKs have differential or specific contributions to a particular pathway. For example, SERK1 and SERK2, but not BAK1 or SERK4, are involved in male gametophyte development, whereas SERK1, BAK1, and SERK4, but not SERK2, contribute to BR signaling.
